Candidate Homo sapiens genes, from OCR of the figure and alias matching: ENO1, STXBP1, NFASC, CALR
Candidate Mus musculus genes, from OCR of the figure and alias matching: Eno1, Stxbp1, Nfasc, Calr

Caption: Molecular and biological pathway interaction map analysis of altered proteins from the CCI samples (1 vs. 7 days post-CCI). Using Pathway Studio 9.0, altered proteins relevant to CCI at different time points were analyzed. The network was generated using “direct interaction” algorithm to map biological processes and interactions among altered proteins. Several processes believed to be central to the pathogenesis of CCI were identified using this search. (A) Examples of those processes including apoptosis, inflammatory response, oxidative stress, and autophagy were shown to be altered at day 1. (B) Similarly, at day 7, processes including apoptosis, inflammatory response, oxidative stress, ischemia as well as cell regeneration and cell growth were shown to be altered. The red color represents upregulated proteins, while the blue color signifies proteins that are downregulated.
Paper: Neuroproteomics and Systems Biology Approach to Identify Temporal Biomarker Changes Post Experimental Traumatic Brain Injury in Rats. Firas H. Kobeissy, et al. Front Neurol. 2016;7:198. PMC5118702, F5
Pathway figure: Molecular and biological pathway interaction map analysis of altered proteins from the CCI samples (1 vs
